Gene cluster studied by experiment.
Organism: Bacteroides ovatus
Genome: AAXF02000047.1, 106585-128684
Loci: BACOVA_02085-BACOVA_02098
Evidence: enzyme activity assay, enzyme specificity assay, substrate specificity assay
PMID: 27288925+22205877

Genes in order:

BACOVA_02085, 1-1896 (+): 2-oxoacid:acceptor oxidoreductase, alpha subunit
BACOVA_02086, 1900-2910 (+): thiamine pyrophosphate enzyme, C-terminal TPP binding domain protein
BACOVA_02087, 3012-3212 (-): hypothetical protein
BACOVA_02088, 3185-4375 (-): N-acylglucosamine 2-epimerase
BACOVA_02089, 4388-5761 (-): transporter, TC 2.A.2.3.6
BACOVA_02090, 5791-7008 (-): CAZyme, GH130_1
BACOVA_02091, 7005-9215 (-): CAZyme, GH36
BACOVA_02092, 9222-10322 (-): CAZyme, GH26
BACOVA_02093, 10340-11422 (-): CAZyme, GH26
BACOVA_02094, 11442-12575 (-): hypothetical protein
BACOVA_02095, 12668-14479 (-): SusD family protein
BACOVA_02096, 14506-17754 (-): transporter, TC 1.B.14.6.1
BACOVA_02097, 18087-22016 (+): transcription factor, HTH_AraC,HTH_AraC,DBD-SUPERFAMILY + 0036286,DBD-SUPERFAMILY + 0035607
BACOVA_02098, 21990-22100 (-): hypothetical protein

Name of this entry: galactomannan degradation locus of Bacteroides ovatus (PUL0178).